Estradiol
Channa striata, Comparative Toxicogenomics Database, MeSH D004958

Effects on cell and tissue processes:
- [bisphenol S affects estrogen metabolic process] which results in increased abundance of Estradiol, in Blood (PMID 39178970)
